MNXR204982: reaction in the MetaNetX namespace

Reaction: compound 0069576 [side 1] = compound 0069576 [side 2]
Mass and charge balanced. Transport between compartments.
Compounds:
- compound 0069576 (MNXM1239651; envipathM:650babc9-9d68-4b73-9332-11972ca26f7b/compound/74c16722-ff94-4545-9424-dcb5cfd4a234), C15H18O5, charge -2, SMILES CC1=CC=C(C(=O)[O-])C=C1OCCCC(C)(C)C(=O)[O-]

The same reaction in each source database:
- VMH GMFL_MIIIte: Gemfibrozil M3 (Benzoic Acid Metabolite) [cytosol] => Gemfibrozil M3 (Benzoic Acid Metabolite) [extracellular]
- VMH GMFL_MIIItepp: Gemfibrozil M3 (Benzoic Acid Metabolite) [cytosol] => Gemfibrozil M3 (Benzoic Acid Metabolite) [periplasm]
- VMH GMFL_MIIItex: Gemfibrozil M3 (Benzoic Acid Metabolite) [extracellular] => Gemfibrozil M3 (Benzoic Acid Metabolite) [periplasm]
